# TPP regulon

Organism: Xanthobacter autotrophicus Py2
Source: RegPrecise 3
Regulator type: RNA regulatory element
Size: 5 genes in 2 operons
Method: comparative genomics reconstruction; positions are relative to the first gene's start codon

Regulated operons:
Operon thiC
  Element: AACGTTCCAAGGGGG... at -213 (score 56.2)
  thiC (Xaut_3515): Thiamin biosynthesis protein ThiC
Operon thiO-thiS-thiG-thiE
  Element: AACGGCCTGGGGTGC... at -85 (score 48.5)
  thiO (Xaut_2223): Glycine oxidase ThiO (EC 1.4.3.19)
  thiS (Xaut_2224): Thiamine biosynthesis protein ThiS
  thiG (Xaut_2225): Thiazole biosynthesis protein ThiG
  thiE (Xaut_2226): Thiamin-phosphate pyrophosphorylase (EC 2.5.1.3)

Biological process: Thiamine biosynthesis
Effector: Thiamine pyrophosphate
Regulator family: RF00059
Regulog: TPP - Rhizobiales
